Secondary metabolite biosynthesis in Annulohypoxylon truncatum (Hypoxylon truncatum)

Class: Secondary metabolite biosynthesis

Member: Terpene cyclase braA, gene braA, UniProt P9WER0, EC 4.2.3.-
  (2E,6E)-farnesyl diphosphate + H2O => trichobrasilenol + diphosphate [RHEA:66644] PMID:32936132
  Cofactors: Mg(2+)
  Evidence for the pathway: experimental (PMID:32936132)
Member: O-glycosyltransferase braB, gene braB, UniProt P9WER1, EC 2.4.1.-
  Function: O-glycosyltransferase; part of the gene cluster that mediates the biosynthesis of the brasilane terpene glycosides brasilane D and E (PubMed:32936132). The biosynthesis starts with the activity of the terpene cyclase braA that converts farnesyl pyrophosphate into the sesquiterpene alcohol trichobrasilenol (PubMed:32936132). Subsequently, trichobrasilenol is glycosylated by the O-glycosyltransferase braB putatively using UDP-GlcNAc as sugar donor to yield brasilane A (PubMed:32936132). The latter then undergoes two rounds of oxidation performed by the cytochrome P450 monooxygenase braC (PubMed:32936132). In the first round braC hydroxylates C-12 forming brasilane D, which serves as substrate in the second round to establish the epoxide at the bond between C-5 and C-10 and oxidize the alcohol at C-12 to an aldehyde leading to the final product brasilane E (PubMed:32936132). BraB is also able to glycosylate geraniol, linalool, perillyl alcohol, 3,4-dichlorophenol and, to a lesser extend, benzyl alcohol (PubMed:32936132).
  Evidence for the pathway: experimental (PMID:32936132)
Member: Cytochrome P450 monooxygenase braC, gene braC, UniProt P9WER2, EC 1.-.-.-
  Cofactors: heme
  Location: Membrane; Single-pass membrane protein
  Function: Cytochrome P450 monooxygenase; part of the gene cluster that mediates the biosynthesis of the brasilane terpene glycosides brasilane D and E (PubMed:32936132). The biosynthesis starts with the activity of the terpene cyclase braA that converts farnesyl pyrophosphate into the sesquiterpene alcohol trichobrasilenol (PubMed:32936132). Subsequently, trichobrasilenol is glycosylated by the O-glycosyltransferase braB putatively using UDP-GlcNAc as sugar donor to yield brasilane A (PubMed:32936132). The latter then undergoes two rounds of oxidation performed by the cytochrome P450 monooxygenase braC (PubMed:32936132). In the first round braC hydroxylates C-12 forming brasilane D, which serves as substrate in the second round to establish the epoxide at the bond between C-5 and C-10 and oxidize the alcohol at C-12 to an aldehyde leading to the final product brasilane E (PubMed:32936132).
  Evidence for the pathway: experimental (PMID:32936132)
